Curated chemical-gene interactions, Comparative Toxicogenomics Database
Organism: Rattus norvegicus

The compound results in increased expression of mRNA:
- Cyp26a1, Cyp51, Dhcr7, Dhrs3, Dusp5, Fdft1, Gbx2, Hmgcr, Hmgcs1, Lhx1, Lrrc75a, Msmo1, Ngfr, Nsdhl, Rarb, Rasd1, Rflna, Sc5d, Scd, Scube1, Srebf2, St3gal3, Stambpl1, Zfp496, Zfp703 (PMID 28970091)

The compound results in decreased expression of mRNA:
- Abca1, Ifrd1, Trdmt1 (PMID 28970091)
- Igf1, Odc1, Scgb2a1 (PMID 15590119)
- Ltf (PMID 16324804)

The compound results in increased expression of protein:
- Fshb (PMID 16324804)

The compound results in increased activity of protein:
- Ggt1 (PMID 2387028)

Effects on cell and tissue processes:
- the compound affects embryonic morphogenesis, in Embryonic Structures, Neural Tube (PMID 28970091)
- the compound affects somite development, in Embryo, Mammalian, Embryonic Structures (PMID 28970091)

Compound: fenarimol (MeSH C033789)
